Octadecatrienoic Acid (cpd29962) in ModelSEED biochemistry

Formed in:
- NADH + O2 + 3 H+ + Octadecadienoic Acid <=> 2 H2O + NAD + Octadecatrienoic Acid (rxn33909, EC 1.14.99.-)
Consumed in:
- NADH + O2 + H+ + Octadecatrienoic Acid <=> 2 H2O + NAD + Stearidonic acid (rxn33910, EC 1.14.99.-)
- ATP + CoA + Octadecatrienoic Acid <=> PPi + AMP + C (rxn33920, EC 6.2.1.3)